HECTD2
Organism: Homo sapiens
Identifier: Q5U5R9
Protein name: Probable E3 ubiquitin-protein ligase HECTD2

Regulation collected from pathway and interaction resources:
- BIRC6+RPS27A complex activates HECTD2 [SIGNOR; PMID 34199813]
- BIRC6+UBA52 complex activates HECTD2 [SIGNOR; PMID 34199813]
- BIRC6+UBB complex activates HECTD2 [SIGNOR; PMID 34199813]
- BIRC6+UBC complex activates HECTD2 [SIGNOR; PMID 34199813]
- RPS27A+UBE2A complex activates HECTD2 [SIGNOR; PMID 34199813]
- RPS27A+UBE2B complex activates HECTD2 [SIGNOR; PMID 34199813]
- RPS27A+UBE2C complex activates HECTD2 [SIGNOR; PMID 34199813]
- RPS27A+UBE2D1 complex activates HECTD2 [SIGNOR; PMID 34199813]
- RPS27A+UBE2D2 complex activates HECTD2 [SIGNOR; PMID 34199813]
- RPS27A+UBE2D3 complex activates HECTD2 [SIGNOR; PMID 34199813]
- RPS27A+UBE2D4 complex activates HECTD2 [SIGNOR; PMID 34199813]
- RPS27A+UBE2E1 complex activates HECTD2 [SIGNOR; PMID 34199813]
- RPS27A+UBE2E2 complex activates HECTD2 [SIGNOR; PMID 34199813]
- RPS27A+UBE2E3 complex activates HECTD2 [SIGNOR; PMID 34199813]
- RPS27A+UBE2G1 complex activates HECTD2 [SIGNOR; PMID 34199813]
- RPS27A+UBE2G2 complex activates HECTD2 [SIGNOR; PMID 34199813]
- RPS27A+UBE2H complex activates HECTD2 [SIGNOR; PMID 34199813]
- RPS27A+UBE2I complex activates HECTD2 [SIGNOR; PMID 34199813]
- RPS27A+UBE2J1 complex activates HECTD2 [SIGNOR; PMID 34199813]
- RPS27A+UBE2J2 complex activates HECTD2 [SIGNOR; PMID 34199813]
- RPS27A+UBE2K complex activates HECTD2 [SIGNOR; PMID 34199813]
- RPS27A+UBE2L3 complex activates HECTD2 [SIGNOR; PMID 34199813]
- RPS27A+UBE2L5 complex activates HECTD2 [SIGNOR; PMID 34199813]
- RPS27A+UBE2L6 complex activates HECTD2 [SIGNOR; PMID 34199813]
- RPS27A+UBE2M complex activates HECTD2 [SIGNOR; PMID 34199813]
- RPS27A+UBE2N complex activates HECTD2 [SIGNOR; PMID 34199813]
- RPS27A+UBE2NL complex activates HECTD2 [SIGNOR; PMID 34199813]
- RPS27A+UBE2Q1 complex activates HECTD2 [SIGNOR; PMID 34199813]
- RPS27A+UBE2Q2 complex activates HECTD2 [SIGNOR; PMID 34199813]
- RPS27A+UBE2R2 complex activates HECTD2 [SIGNOR; PMID 34199813]
- RPS27A+UBE2S complex activates HECTD2 [SIGNOR; PMID 34199813]
- RPS27A+UBE2T complex activates HECTD2 [SIGNOR; PMID 34199813]
- RPS27A+UBE2U complex activates HECTD2 [SIGNOR; PMID 34199813]
- RPS27A+UBE2V1 complex activates HECTD2 [SIGNOR; PMID 34199813]
- RPS27A+UBE2V2 complex activates HECTD2 [SIGNOR; PMID 34199813]
- RPS27A+UBE2W complex activates HECTD2 [SIGNOR; PMID 34199813]
- RPS27A+UBE2Z complex activates HECTD2 [SIGNOR; PMID 34199813]
- UBA52+UBE2A complex activates HECTD2 [SIGNOR; PMID 34199813]
- UBA52+UBE2B complex activates HECTD2 [SIGNOR; PMID 34199813]
- UBA52+UBE2C complex activates HECTD2 [SIGNOR; PMID 34199813]
- UBA52+UBE2D1 complex activates HECTD2 [SIGNOR; PMID 34199813]
- UBA52+UBE2D2 complex activates HECTD2 [SIGNOR; PMID 34199813]
- UBA52+UBE2D3 complex activates HECTD2 [SIGNOR; PMID 34199813]
- UBA52+UBE2D4 complex activates HECTD2 [SIGNOR; PMID 34199813]
- UBA52+UBE2E1 complex activates HECTD2 [SIGNOR; PMID 34199813]
- UBA52+UBE2E2 complex activates HECTD2 [SIGNOR; PMID 34199813]
- UBA52+UBE2E3 complex activates HECTD2 [SIGNOR; PMID 34199813]
- UBA52+UBE2G1 complex activates HECTD2 [SIGNOR; PMID 34199813]
- UBA52+UBE2G2 complex activates HECTD2 [SIGNOR; PMID 34199813]
- UBA52+UBE2H complex activates HECTD2 [SIGNOR; PMID 34199813]
- UBA52+UBE2I complex activates HECTD2 [SIGNOR; PMID 34199813]
- UBA52+UBE2J1 complex activates HECTD2 [SIGNOR; PMID 34199813]
- UBA52+UBE2J2 complex activates HECTD2 [SIGNOR; PMID 34199813]
- UBA52+UBE2K complex activates HECTD2 [SIGNOR; PMID 34199813]
- UBA52+UBE2L3 complex activates HECTD2 [SIGNOR; PMID 34199813]
- UBA52+UBE2L5 complex activates HECTD2 [SIGNOR; PMID 34199813]
- UBA52+UBE2L6 complex activates HECTD2 [SIGNOR; PMID 34199813]
- UBA52+UBE2M complex activates HECTD2 [SIGNOR; PMID 34199813]
- UBA52+UBE2N complex activates HECTD2 [SIGNOR; PMID 34199813]
- UBA52+UBE2NL complex activates HECTD2 [SIGNOR; PMID 34199813]
- UBA52+UBE2Q1 complex activates HECTD2 [SIGNOR; PMID 34199813]
- UBA52+UBE2Q2 complex activates HECTD2 [SIGNOR; PMID 34199813]
- UBA52+UBE2R2 complex activates HECTD2 [SIGNOR; PMID 34199813]
- UBA52+UBE2S complex activates HECTD2 [SIGNOR; PMID 34199813]
- UBA52+UBE2T complex activates HECTD2 [SIGNOR; PMID 34199813]
- UBA52+UBE2U complex activates HECTD2 [SIGNOR; PMID 34199813]
- UBA52+UBE2V1 complex activates HECTD2 [SIGNOR; PMID 34199813]
- UBA52+UBE2V2 complex activates HECTD2 [SIGNOR; PMID 34199813]
- UBA52+UBE2W complex activates HECTD2 [SIGNOR; PMID 34199813]
- UBA52+UBE2Z complex activates HECTD2 [SIGNOR; PMID 34199813]
- UBB+UBE2A complex activates HECTD2 [SIGNOR; PMID 34199813]
- UBB+UBE2B complex activates HECTD2 [SIGNOR; PMID 34199813]
- UBB+UBE2C complex activates HECTD2 [SIGNOR; PMID 34199813]
- UBB+UBE2D1 complex activates HECTD2 [SIGNOR; PMID 34199813]
- UBB+UBE2D2 complex activates HECTD2 [SIGNOR; PMID 34199813]
- UBB+UBE2D3 complex activates HECTD2 [SIGNOR; PMID 34199813]
- UBB+UBE2D4 complex activates HECTD2 [SIGNOR; PMID 34199813]
- UBB+UBE2E1 complex activates HECTD2 [SIGNOR; PMID 34199813]
- UBB+UBE2E2 complex activates HECTD2 [SIGNOR; PMID 34199813]
- UBB+UBE2E3 complex activates HECTD2 [SIGNOR; PMID 34199813]
- UBB+UBE2G1 complex activates HECTD2 [SIGNOR; PMID 34199813]
- UBB+UBE2G2 complex activates HECTD2 [SIGNOR; PMID 34199813]
- UBB+UBE2H complex activates HECTD2 [SIGNOR; PMID 34199813]
- UBB+UBE2I complex activates HECTD2 [SIGNOR; PMID 34199813]
- UBB+UBE2J1 complex activates HECTD2 [SIGNOR; PMID 34199813]
- UBB+UBE2J2 complex activates HECTD2 [SIGNOR; PMID 34199813]
- UBB+UBE2K complex activates HECTD2 [SIGNOR; PMID 34199813]
- UBB+UBE2L3 complex activates HECTD2 [SIGNOR; PMID 34199813]
- UBB+UBE2L5 complex activates HECTD2 [SIGNOR; PMID 34199813]
- UBB+UBE2L6 complex activates HECTD2 [SIGNOR; PMID 34199813]
- UBB+UBE2M complex activates HECTD2 [SIGNOR; PMID 34199813]
- UBB+UBE2N complex activates HECTD2 [SIGNOR; PMID 34199813]
- UBB+UBE2NL complex activates HECTD2 [SIGNOR; PMID 34199813]
- UBB+UBE2Q1 complex activates HECTD2 [SIGNOR; PMID 34199813]
- UBB+UBE2Q2 complex activates HECTD2 [SIGNOR; PMID 34199813]
- UBB+UBE2R2 complex activates HECTD2 [SIGNOR; PMID 34199813]
- UBB+UBE2S complex activates HECTD2 [SIGNOR; PMID 34199813]
- UBB+UBE2T complex activates HECTD2 [SIGNOR; PMID 34199813]
- UBB+UBE2U complex activates HECTD2 [SIGNOR; PMID 34199813]
- UBB+UBE2V1 complex activates HECTD2 [SIGNOR; PMID 34199813]
- UBB+UBE2V2 complex activates HECTD2 [SIGNOR; PMID 34199813]
- UBB+UBE2W complex activates HECTD2 [SIGNOR; PMID 34199813]
- UBB+UBE2Z complex activates HECTD2 [SIGNOR; PMID 34199813]
- UBC+UBE2A complex activates HECTD2 [SIGNOR; PMID 34199813]
- UBC+UBE2B complex activates HECTD2 [SIGNOR; PMID 34199813]
- UBC+UBE2C complex activates HECTD2 [SIGNOR; PMID 34199813]
- UBC+UBE2D1 complex activates HECTD2 [SIGNOR; PMID 34199813]
- UBC+UBE2D2 complex activates HECTD2 [SIGNOR; PMID 34199813]
- UBC+UBE2D3 complex activates HECTD2 [SIGNOR; PMID 34199813]
- UBC+UBE2D4 complex activates HECTD2 [SIGNOR; PMID 34199813]
- UBC+UBE2E1 complex activates HECTD2 [SIGNOR; PMID 34199813]
- UBC+UBE2E2 complex activates HECTD2 [SIGNOR; PMID 34199813]
- UBC+UBE2E3 complex activates HECTD2 [SIGNOR; PMID 34199813]
- UBC+UBE2G1 complex activates HECTD2 [SIGNOR; PMID 34199813]
- UBC+UBE2G2 complex activates HECTD2 [SIGNOR; PMID 34199813]
- UBC+UBE2H complex activates HECTD2 [SIGNOR; PMID 34199813]
- UBC+UBE2I complex activates HECTD2 [SIGNOR; PMID 34199813]
- UBC+UBE2J1 complex activates HECTD2 [SIGNOR; PMID 34199813]
- UBC+UBE2J2 complex activates HECTD2 [SIGNOR; PMID 34199813]
- UBC+UBE2K complex activates HECTD2 [SIGNOR; PMID 34199813]
- UBC+UBE2L3 complex activates HECTD2 [SIGNOR; PMID 34199813]
- UBC+UBE2L5 complex activates HECTD2 [SIGNOR; PMID 34199813]
- UBC+UBE2L6 complex activates HECTD2 [SIGNOR; PMID 34199813]
- UBC+UBE2M complex activates HECTD2 [SIGNOR; PMID 34199813]
- UBC+UBE2N complex activates HECTD2 [SIGNOR; PMID 34199813]
- UBC+UBE2NL complex activates HECTD2 [SIGNOR; PMID 34199813]
- UBC+UBE2Q1 complex activates HECTD2 [SIGNOR; PMID 34199813]
- UBC+UBE2Q2 complex activates HECTD2 [SIGNOR; PMID 34199813]
- UBC+UBE2R2 complex activates HECTD2 [SIGNOR; PMID 34199813]
- UBC+UBE2S complex activates HECTD2 [SIGNOR; PMID 34199813]
- UBC+UBE2T complex activates HECTD2 [SIGNOR; PMID 34199813]
- UBC+UBE2U complex activates HECTD2 [SIGNOR; PMID 34199813]
- UBC+UBE2V1 complex activates HECTD2 [SIGNOR; PMID 34199813]
- UBC+UBE2V2 complex activates HECTD2 [SIGNOR; PMID 34199813]
- UBC+UBE2W complex activates HECTD2 [SIGNOR; PMID 34199813]
- UBC+UBE2Z complex activates HECTD2 [SIGNOR; PMID 34199813]
- AR (Androgen receptor) regulates transcription of HECTD2 [HTRIdb; PMID 20610535]
- hsa-miR-221 targets the mRNA of HECTD2 [miRTarBase; PMID 23770851]

Intercellular roles and location: intracellular